Retinol dehydrogenase 11 (gene RDH11, UniProt Q8TC12, HMDBP05442, locus 14q24.1); also called Androgen-regulated short-chain dehydrogenase/reductase 1, HCV core-binding protein HCBP12, Prostate short-chain dehydrogenase/reductase 1, RalR1, Retinal reductase 1

Organism: Homo sapiens
Type: enzyme
EC: 1.1.1.300
Location: Endoplasmic reticulum membrane; Single-pass type II membrane protein
General function: Involved in oxidoreductase activity
Specific function: Exhibits an oxidoreductive catalytic activity towards retinoids. Most efficient as an NADPH-dependent retinal reductase. Displays high activity towards 9-cis and all-trans-retinol. Also involved in the metabolism of short-chain aldehydes. No steroid dehydrogenase activity detected.
Domains: adh_short (PF00106)

Associated metabolites
NADPH; Vitamin A; NADP; Retinal

Pathways
Retinol metabolism (map00830); Retinol Metabolism (SMP00074); Vitamin A Deficiency (SMP00336)

Gene Ontology
Biological process: adaptation of rhodopsin mediated signaling; small molecule metabolic process; retinol metabolic process; steroid metabolic process; retinal metabolic process
Cellular component: integral to membrane; endoplasmic reticulum membrane; photoreceptor inner segment
Function: binding; catalytic activity; oxidoreductase activity
Molecular function: nucleotide binding; NADP-retinol dehydrogenase activity; retinol dehydrogenase activity
Process: metabolic process; oxidation reduction

References
PMID 14702039, PMID 15489334, PMID 19608861, PMID 18187866, PMID 12508121, PMID 16303743, PMID 10810093, PMID 11245473, PMID 12036956